Cholesterol Metabolism Pathways: Synthesis, Uptake, Esterification, and Efflux in Cellular Homeostasis
Targeting cholesterol-driven immunometabolism in cancer: from molecular circuits to clinical translation. Qiang Ma, et al. Mol Cancer. 2026;25(NA). PMC13104250, F1

Cholesterol Metabolism Pathways: Synthesis, Uptake, Esterification, and Efflux in Cellular Homeostasis. Cellular cholesterol homeostasis is maintained through coordinated de novo synthesis, lipoprotein uptake, intracellular trafficking, esterification, and efflux. De novo synthesis proceeds from acetyl-CoA through the mevalonate pathway (including HMG-CoA reductase as a key rate-limiting enzyme) to generate sterol intermediates and cholesterol, while also producing non-sterol isoprenoids (for example, FPP/GGPP), dolichol, and coenzyme Q. Extracellular cholesterol is acquired mainly through LDL–LDLR-mediated endocytosis. In endosomes and lysosomes, cholesteryl esters are hydrolyzed to free cholesterol, which is exported by the NPC2/NPC1 system and redistributed to cellular membranes and organelles; PCSK9 promotes LDLR lysosomal degradation and thereby limits LDL uptake. Excess free cholesterol can be esterified by SOAT1/2 (ACAT1/2) and stored in lipid droplets. Cholesterol efflux is mediated by ATP-binding cassette transporters, including ABCA1/ABCG1, whereas ABCG5/ABCG8 support intestinal and hepatobiliary sterol secretion. Together, these pathways preserve membrane integrity, signaling competence, and metabolic homeostasis

Candidate Homo sapiens genes, from OCR of the figure and alias matching: LDLR, ABCG8, ABCG5, ACAT2, HMGCR, FDPS, FDFT1, PCSK9, NPC1, NPC2, SQLE, LSS, SC5D, DHCR7, NPC1L1, ABCA1
